YPL113C (SGD:S000006034)
Organism: Saccharomyces cerevisiae S288C
Type: Gene Ontology causal activity model

Annotated activities:
- YPL113C has no recorded biological process [no data found: GO_REF:0000015]
- YPL113C has oxidoreductase activity, acting on the CH-OH group of donors, NAD or NADP as acceptor [mutant phenotype: PMID 17173333]
Other statements:
- YPL113C has no recorded location [no data found: GO_REF:0000015]